MNXR160028: Long O-antigen consisting of 25 repeat units group O:55 to lipopolysaccharide ligase

Reaction: Periplasmic lipopolysaccharide group O:55 with a long O antigen polysaccharide + undecaprenyl diphosphate = Periplasmic O antigen group O:55 polysaccharide with a long chain length (25 repeat units + Core oligosaccharide lipid A
Not balanced or not checked.
Compounds:
- Periplasmic lipopolysaccharide group O:55 with a long O antigen polysaccharide (MNXM1092166; biggM:LPS55__L)
- undecaprenyl diphosphate (MNXM1364680; chebi:53042), C55H92O7P2, charge 0, SMILES CC(C)=CCCC(C)=CCCC(C)=CCCC(C)=CCCC(C)=CCCC(C)=CCCC(C)=CCCC(C)=CCCC(C)=CCCC(C)=CCCC(C)=CCOP(=O)(O)OP(=O)(O)O
- Periplasmic O antigen group O:55 polysaccharide with a long chain length (25 repeat units (MNXM1092374; biggM:OA55__L)
- Core oligosaccharide lipid A (MNXM47647; biggM:colipa), C176H307N2O100P4, charge -7, SMILES CCCCCCCCCCCCCC(=O)OC(CCCCCCCCCCC)CC(=O)OC1C(NC(=O)CC(CCCCCCCCCCC)OC(=O)CCCCCCCCCCC)C(OCC2OC(OP(=O)([O-])O)C(NC(=O)CC(O)CCCCCCCCCCC)C(OC(=O)CC(O)CCCCCCCCCCC)C2O)OC(COC2(C(=O)[O-])CC(OC3(C(=O)[O-])CC(OC4(C(=O)[O-])CC(O)C(O)C(C(O)CO)O4)C(OC4OC(C)C(O)C(O)C4O)C(C(O)CO)O3)C(OC3OC(C(O)CO)C(OP(=O)([O-])O)C(OC4OC(C(O)COC5OC(C(O)CO)C(O)C(O)C5O)C(OP(=O)([O-])O)C(OC5OC(COC6OC(CO)C(O)C(O)C6O)C(O)C(OC6OC(CO)C(O)C(O)C6OC6OC(COC7OC(C(O)CO)C(O)C(O)C7O)C(O)C(O)C6O)C5O)C4O)C3O)C(C(O)CO)O2)C1OP(=O)([O-])O

The same reaction in each source database:
- BiGG OA55LL (Long O-antigen consisting of 25 repeat units group O:55 to lipopolysaccharide ligase): H+ + Undecaprenyl diphosphate + Periplasmic lipopolysaccharide group O:55 with a long O antigen polysaccharide = Core oligosaccharide lipid A + Periplasmic O antigen group O:55 polysaccharide with a long chain length (25 repeat units
